# glycine/sarcosine/betaine reductase complex component C subunit beta
KEGG ortholog K21577
Symbol: grdC
EC: 1.21.4.2, 1.21.4.3, 1.21.4.4

[Reactions catalysed]
Acetyl phosphate + Trimethylamine + Thioredoxin disulfide + H2O <=> Betaine + Orthophosphate + Thioredoxin (R07228)

[Pathways]
Glycine, serine and threonine metabolism (map00260)
Metabolic pathways (map01100)

[Functional classification]
KEGG Orthology (KO) > Not Included in Pathway or Brite > Unclassified: metabolism > Enzymes with EC numbers
Enzymes > 1. Oxidoreductases > 1.21  Catalysing the reaction X-H + Y-H = X-Y > 1.21.4  With a disulfide as acceptor > 1.21.4.2  glycine reductase
Enzymes > 1. Oxidoreductases > 1.21  Catalysing the reaction X-H + Y-H = X-Y > 1.21.4  With a disulfide as acceptor > 1.21.4.3  sarcosine reductase
Enzymes > 1. Oxidoreductases > 1.21  Catalysing the reaction X-H + Y-H = X-Y > 1.21.4  With a disulfide as acceptor > 1.21.4.4  betaine reductase

[Cross-references]
GO: 0030699 0033794 0033795

[References]
Schrader T and Andreesen JR. Purification and characterization of protein PC, a component of glycine reductase from Eubacterium acidaminophilum. Eur J Biochem 206:79-85 (1992) PMID:1587286
